Curated chemical-gene interactions, Comparative Toxicogenomics Database
Organism: Oryctolagus cuniculus

Effects on cell and tissue processes:
- [Dexamethasone results in increased xenobiotic metabolic process] which results in decreased alkylation of the compound, in Lacrimal Apparatus (PMID 16303967)

Compound: 7-benzyloxyquinoline (MeSH C065956)
